ucp1 (ZFIN:ZDB-GENE-010503-1)
GO-CAM causal activity model. Organism: Danio rerio.

Annotated activities:
- ucp1 acts causally upstream of or within cellular response to estrogen stimulus [direct assay: PMID 18618001]